Relations of Homo sapiens GGPS1 in PANTHER, through Pathway Commons
Pathway Commons derived these pairs by rule from the database's reactions. Any PMIDs belong to those reactions, and may not test the pair.

GGPS1 catalyses a step that precedes the step catalysed by FDPS [PMID 7295734, 9741684, 10026212, 16684881, 16698791, 33246356].